Relations of Homo sapiens EEF1A1P15 in Comparative Toxicogenomics Database, through Pathway Commons

EEF1A1P15 is affected by 2,3,7,8-tetrachlorodibenzodioxine [PMID 22574217].